Text mining of the figure suggests these Homo sapiens genes: LRP6, LRP5, APC, CTNNB1

Caption: The transduction mechanism of the OS-mediated Wnt/β-catenin signaling pathway in OC. (a) In the absence of the Wnt ligand, the level of intracellular β-catenin is controlled by a “destruction complex” formed by glycogen synthase kinase 3β (GSK3β), casein kinase 1 (CK1), adenomatous polyposis coli (APC), and AXIN (a cytoplasmic protein regulating G-protein signaling) []. The destruction complex ubiquitinates and degrades β-catenin, thus preventing it from entering the nucleus to bind to the TCF/LEF complex and activate its target genes [, ]. ROS phosphorylate and inactivate GSK3β by activating the PI3K/AKT pathway and thus inhibiting GSK3β's ability to degrade β-catenin [, ]. (b) In the presence of the Wnt ligand, the ligand binds to the cell surface receptor encompassing frizzled (FZD) and low-density lipoprotein receptor-related protein 5/6 (LRP5/6), leading to their conformational changes []. Disheveled (DVL) is then recruited and phosphorylated by FZD. Phosphorylated DVL in turn recruits AXIN, which inactivates the destruction complex and promotes the accumulation of β-catenin in the cytosol []. Subsequently, β-catenin is translocated into the nucleus where it displaces Groucho and binds to TCF/LEF members. Together with coactivators, the transcription of downstream target genes is initiated []. ROS can upregulate the Wnt pathway by oxidizing and inactivating nucleoredoxin, which inhibits DVL [].
Paper: Insights into the Role of Oxidative Stress in Ovarian Cancer. Dan-Ni Ding, et al. Oxid Med Cell Longev. 2021;2021:8388258. PMC8516553, F5
Pathway figure: Insights into the Role of Oxidative Stress in Ovarian Cancer
